MNXR182681: NADH dehydrogenase (quinone)

Reaction: 2 NADH (MNXM10) + ubiquinone-10 (MNXM1364539) = ubiquinol-10 (MNXM1108515) + 2 NAD(+) (MNXM8)
Not balanced or not checked.
EC numbers: 1.6.99.5 (Transferred entry: 1.6.5.11)

The same reaction in each source database:
- ModelSEED rxn39008 (NADH dehydrogenase (quinone); NADH-DEHYDROGENASE-QUINONE-RXN.c.brachyexp.CPD-9958_UBIQUINONE-10): 2 NADH + Ubidecarenone = 2 NAD + ubiquinol(10)
